L-methionine biosynthesis via de novo pathway in Methanothermobacter thermautotrophicus (strain ATCC 29096 / DSM 1053 / JCM 10044 / NBRC 100330 / Delta H) (Methanobacterium thermoautotrophicum)

Class: Amino-acid biosynthesis

Member: Methionine synthase, gene metE (MTH_775), UniProt O26869, EC 2.1.1.-
  Cofactors: Zn(2+)
  Function: Catalyzes the transfer of a methyl group to L-homocysteine resulting in methionine formation. Can use methylcobalamin and methylcobinamide as methyl donors, but methylcobalamin is not considered to be the physiological substrate.
  Evidence for the pathway: by sequence model

Sub-pathway: L-homoserine from L-aspartate
Step 2 of 3: Aspartate-semialdehyde dehydrogenase, gene asd (MTH_799), UniProt O26890, EC 1.2.1.11
  L-aspartate 4-semialdehyde + phosphate + NADP(+) = 4-phospho-L-aspartate + NADPH + H(+) [RHEA:24284]
  Function: Catalyzes the NADPH-dependent formation of L-aspartate-semialdehyde (L-ASA) by the reductive dephosphorylation of L-aspartyl-4-phosphate.
  Evidence for the pathway: by sequence model
